Plant-Symbiotic Fungi as Chemical Engineers: Multi-Genome Analysis of the Clavicipitaceae Reveals Dynamics of Alkaloid Loci
Plant-Symbiotic Fungi as Chemical Engineers: Multi-Genome Analysis of the Clavicipitaceae Reveals Dynamics of Alkaloid Loci. Christopher L. Schardl, et al. PLoS Genet. 2013 Feb;9(2):e1003323. PMC3585121, F3

Arrows indicate one or more steps catalyzed by products of the genes indicated, where each idt/ltm gene is designated by its final letter (G = idtG/ltmG, etc.). Arrows and genes in blue indicate steps in synthesis of the first fully cyclized intermediate (paspaline). Arrows and genes in red indicate steps in decoration of paspaline to give the variety of indole-diterpenes in the Clavicipitaceae. Structures shown in gray are not yet verified.

Automatic matches of the figure's words to Homo sapiens gene names (unchecked): GNB2, GNB5, GNB1, GNB4, GNB3
